MNXR148806: beta-1,3-galactosyl-O-glycosyl-glycoprotein beta-1,6-N-acetylglucosaminyltransferase

Reaction: UDP (MNXM1102130) + G00025 (MNXM739585) = Thomsen-Friedenreich antigen (MNXM730675) + UDP-N-acetyl-D-glucosamine (MNXM736712)
Not balanced or not checked.
Compounds:
- UDP (MNXM1102130; keggG:G10619)
- G00025 (MNXM739585; keggG:G00025)
- Thomsen-Friedenreich antigen (MNXM730675; keggG:G00024)
- UDP-N-acetyl-D-glucosamine (MNXM736712; keggG:G10610)
EC numbers: 2.4.1.102 (beta-1,3-galactosyl-O-glycosyl-glycoprotein beta-1,6-N-acetylglucosaminyltransferase)

The same reaction in each source database:
- KEGG R05912: UDP-N-acetyl-D-glucosamine + Thomsen-Friedenreich antigen <=> UDP + G00025
